TMEM259 (Homo sapiens): relations recorded in Comparative Toxicogenomics Database
Gene-to-gene relations here were derived automatically, often by joining two papers through a shared chemical. They need not mean that one gene acts on the other.

TMEM259 has its state changed by CXCL8 [PMID 25435355, 28238931]; HSPA1A [PMID 25435355, 31730894].
TMEM259 is affected by 17beta-estradiol [PMID 21632981]; acrolein [PMID 32699268]; alpha-pinene [PMID 32699268]; aristolochic acid A [PMID 33212167]; atrazine [PMID 22378314]; benzo[a]pyrene [PMID 20106945, 25435355, 27901495]; butan-1-ol [PMID 29432896]; cadmium atom [PMID 23369406]; cobalt dichloride [PMID 19376846]; cyclosporin A [PMID 20106945, 21632981]; doxorubicin [PMID 29803840]; ethanol [PMID 29432896]; folic acid [PMID 21867686]; ozone [PMID 32699268, 35430440]; testosterone enanthate [PMID 17440010]; trichostatin A [PMID 28542535]; valproic acid [PMID 29154799]; volatile organic compound [PMID 32699268]; zoledronic acid [PMID 20977926].